Curated chemical-gene interactions, Comparative Toxicogenomics Database
Organism: Equus caballus

Effects on cell and tissue processes:
- the compound inhibits the reaction [3,4-dihydroxyphenylacetaldehyde results in decreased glutathione transferase activity], in Liver (PMID 34314733)
- the compound inhibits the reaction [3,4-Dihydroxyphenylacetic Acid results in decreased glutathione transferase activity], in Liver (PMID 34314733)
- the compound inhibits the reaction [Dopamine results in decreased glutathione transferase activity], in Liver (PMID 34314733)

Compound: Glutathione (MeSH D005978)
